Relations of Homo sapiens MIR191 in Comparative Toxicogenomics Database, through Pathway Commons
Pathway Commons computed the links between genes from records about chemicals. Many just mean that two genes share a chemical or a treatment in the cited papers.

MIR191 changes the state of AKT1 [PMID 33743404].
MIR191 controls expression of ACTA2 [PMID 29277653]; BASP1 [PMID 29277653, 30090327]; CDH1 [PMID 29277653]; CDH2 [PMID 29277653]; EPCAM [PMID 29277653]; IRS1 [PMID 33743404]; MMP9 [PMID 30090327]; THY1 [PMID 29277653]; VEGFA [PMID 30090327]; WT1 [PMID 29277653, 30090327].
MIR191 has its expression controlled by EPAS1 [PMID 29277653, 30090327]; INS [PMID 33743404].
MIR191 is affected by 4,4'-sulfonyldiphenol [PMID 33476716]; Arsenic [PMID 31775542]; Arsenic Trioxide [PMID 22072212]; Licochalcone B [PMID 33647349]; Silver [PMID 26551752]; acrolein [PMID 24812010]; arsenite(3-) [PMID 22728250]; birabresib [PMID 30076183]; hydrogen peroxide [PMID 26339600]; morphine [PMID 20564181]; paracetamol [PMID 28545106]; progesterone [PMID 22950660]; sodium arsenite [PMID 29277653, 30090327, 33743404]; toluene [PMID 28245982].
MIR191 is in a complex with EPAS1.